Pathway figure: Diagram of osteoimmunology and potential regulatory sites of TCPTP
Paper: T Cell Protein Tyrosine Phosphatase in Osteoimmunology. Ya-nan Wang, et al. Front Immunol. 2021;12:620333. PMC7938726, Figure 1
Text mining of the figure suggests these Homo sapiens genes: CD4, PREB, CXCL12

Caption: Diagram of osteoimmunology and potential regulatory sites of TCPTP. Regarding the regulation of bone-related cells by immune cells, some CD4+ T cell subsets can produce osteoclastogenic cytokines (e.g., TNF-α from Th1 cells and IL−17 from Th17 cells), while other subsets secrete anti-osteoclastogenic cytokines (e.g., IL−4 from Th2 cells, IL−10 and CTLA4 from Treg cells). IFN-γ released by Th1 cells may exert both pro- and anti-osteoclastogenic effects as reported by previous studies. B cells physiologically inhibit osteoclastogenesis but stimulate osteoclastogenesis through activating the RANK/RANKL axis in the pathological state. Different stages of dendritic cells exhibit distinct properties in immune responses: immature dendritic cells differentiate into osteoclasts in response to M-CSF, RANKL, TNF-α, IL-1, and IL-17, while mature ones drive the activation and expansion of Th17 cells. Macrophages are essential to bone loss with the involvement of TNF-α, IL-1, and IL-6 released by themselves. On the other hand, bone-related cells also provide feedback to immune cells. Osteoblasts secrete G-CSF, IL−1, IL−6, IL−7, and CXCL12, which are required for HSCs maintenance. In addition, osteoblasts secrete IL-7 to support B lymphopoiesis and regulate DLL4-Notch signaling pathway to support T lymphopoiesis. Osteocytes are supposed to mobilize HSCs and are involved in myelopoiesis. Osteocyte-derived RANKL participates in estrogen deficiency-induced bone loss by indirect regulation of B cell development. Osteoclasts are also involved in antigen presentation and T cell activation. Osteoclasts secrete tolerogenic cytokines (e.g., IL-10, TGF-β) and activate regulatory T cells in physiological conditions, while in pathological conditions, osteoclasts secrete inflammatory cytokines (e.g., TNFα, IL-1β) and activate TNF-α producing CD4+ T cells. Generally, TCPTP regulates bone metabolism mainly by changing the biofunction of macrophages, T cells, and B cells. TCPTP, T cell protein tyrosine phosphatase; DC cell, dendritic cell; IL-6, interleukin-6; IL-23, interleukin-23; IL-17, interleukin-17; TNF-α, tumor necrosis factor-α; RANK, receptor activator of nuclear factor−κB; RANKL, receptor activator of nuclear factor−κB ligand; IL-1, interleukin-1; IL-4, interleukin-4; IL-10, interleukin-10; CTLA4, cytotoxic T lymphocyte protein 4; OPG, osteoprotegerin; Th17, T helper 17 cells; Th1, T helper 1 cells; Th2, T helper 2 cells; Treg, regulatory T cells; G-CSF, granulocyte colony-stimulating factor; M-CSF, macrophage colony-stimulating factor; TGF-β, transforming growth factor β; DLL4, Delta-like protein 4; IL-1β, interleukin-1β; IL-7, interleukin-7; CXCL12, CXC-motif chemokine 12; HSCs, hematopoietic stem cells.
